RING1 (ring finger protein 1)
Homo sapiens, CollecTRI2

Regulator class: candidate transcription cofactor
Content: signed links from curated resources and from text mining of abstracts (ExTRI2); counts in brackets are statements of an increase or a decrease

Activated targets (10):
- CTNNB1 (catenin beta 1): ExTRI2; PMID 31696964
- FOS (Fos proto-oncogene, AP-1 transcription factor subunit): ExTRI2; PMID 9858531
- HOXA13 (homeobox A13): ExTRI2; PMID 34994686
- HOXA5 (homeobox A5): ExTRI2; PMID 34994686
- HOXB13 (homeobox B13): ExTRI2; PMID 34994686
- HOXC13 (homeobox C13): ExTRI2; PMID 34994686
- HOXD13 (homeobox D13): ExTRI2; PMID 34994686
- IL2 (interleukin 2): ExTRI2; PMID 17118612
- JUN (Jun proto-oncogene, AP-1 transcription factor subunit): ExTRI2; PMID 9858531
- SHH (sonic hedgehog signaling molecule): ExTRI2; PMID 33177537

Repressed targets (10):
- CDKN2A (cyclin dependent kinase inhibitor 2A): ExTRI2; PMID 27730210
- RBPJ (recombination signal binding protein for immunoglobulin kappa J region): ExTRI2 (0 up, 5 down); PMID 14999091, 15367343
- EN2 (engrailed homeobox 2): ExTRI2; PMID 9858531
- CDK1 (cyclin dependent kinase 1): ExTRI2; PMID 30317550
- TP53 (tumor protein p53): ExTRI2; PMID 29187402
- MT2A (metallothionein 2A): ExTRI2 (0 up, 2 down); PMID 37797799
- CDKN1A (cyclin dependent kinase inhibitor 1A): ExTRI2; PMID 26272920
- MEIS1 (Meis homeobox 1): ExTRI2; PMID 26674308
- MEIS2 (Meis homeobox 2): ExTRI2 (0 up, 2 down); PMID 26674308
- GLIS2 (GLIS family zinc finger 2): ExTRI2 (0 up, 2 down); PMID 29371181

Targets with no sign in the literature, given a positive sign by the database's default rules (6):
- CDK3 (cyclin dependent kinase 3): ExTRI2; PMID 33634028
- IL4 (interleukin 4): ExTRI2; PMID 18285333
- IFNG (interferon gamma): ExTRI2; PMID 18285333
- PIN1 (peptidylprolyl cis/trans isomerase, NIMA-interacting 1): ExTRI2; PMID 33634028
- BAX (BCL2 associated X, apoptosis regulator): ExTRI2; PMID 33634028
- HDAC10 (histone deacetylase 10): ExTRI2; PMID 33634028
